A KEGG ortholog group

## Pathways
* Nonribosomal peptide structures (map01054)

## Functional classification
* KEGG Orthology (KO) > Brite Hierarchies > Protein families: metabolism > Polyketide biosynthesis proteins
* Polyketide biosynthesis proteins > Polyketide synthase (PKS) > PKS-NRPS hybrid > Bacterial type (modular) > Microcystin synthetase

Name of this ortholog: microcystin synthetase protein McyC
KEGG ortholog K16132
Symbol: mcyC

## References
* Tillett D et al. Structural organization of microcystin biosynthesis in Microcystis aeruginosa PCC7806: an integrated peptide-polyketide synthetase system. Chem Biol 7:753-64 (2000) doi:10.1016/S1074-5521(00)00021-1
